Pathway: CTP biosynthesis via de novo pathway
Organism: Psychrobacter sp. (strain PRwf-1)

Class: Pyrimidine metabolism

Sub-pathway: UDP from UMP (UMPK route)
Step 1 of 1: Uridylate kinase, gene pyrH (PsycPRwf_1802), UniProt A5WGF1, EC 2.7.4.22
  UMP + ATP = UDP + ADP [RHEA:24400]
  Regulation: Allosterically activated by GTP. Inhibited by UTP.
  Location: Cytoplasm
  Function: Catalyzes the reversible phosphorylation of UMP to UDP.
  Evidence for the pathway: by sequence model

Sub-pathway: CTP from UDP
Step 2 of 2: CTP synthase, gene pyrG (PsycPRwf_1670), UniProt A5WG19, EC 6.3.4.2
  UTP + L-glutamine + ATP + H2O = CTP + L-glutamate + ADP + phosphate + 2 H(+) [RHEA:26426]
  L-glutamine + H2O = L-glutamate + NH4(+) [RHEA:15889]
  UTP + NH4(+) + ATP = CTP + ADP + phosphate + 2 H(+) [RHEA:16597]
  Regulation: Allosterically activated by GTP, when glutamine is the substrate; GTP has no effect on the reaction when ammonia is the substrate. The allosteric effector GTP functions by stabilizing the protein conformation that binds the tetrahedral intermediate(s) formed during glutamine hydrolysis. Inhibited by the product CTP, via allosteric rather than competitive inhibition.
  Function: Catalyzes the ATP-dependent amination of UTP to CTP with either L-glutamine or ammonia as the source of nitrogen. Regulates intracellular CTP levels through interactions with the four ribonucleotide triphosphates.
  Evidence for the pathway: by sequence model
